Polypeptide chain elongation in Synechococcus sp. (strain CC9311)

Class: Protein biosynthesis

Member: Elongation factor P, gene efp (sync_0032), UniProt Q0IE51
  Location: Cytoplasm
  Function: Involved in peptide bond synthesis. Stimulates efficient translation and peptide-bond synthesis on native or reconstituted 70S ribosomes in vitro. Probably functions indirectly by altering the affinity of the ribosome for aminoacyl-tRNA, thus increasing their reactivity as acceptors for peptidyl transferase.
  Evidence for the pathway: by sequence model
